A mathematical model

Component membrane
  values: V = 0 millivolt, E_R = 0 millivolt, Cm = 1 microF per cm2
  i_Stim = {-20 if time >= 10 and time <= 10.5; otherwise 0}
  d(V)/dtime = (-(-i_Stim + i_Na + i_K + i_L)) / Cm
Component sodium_channel
  values: g_Na = 120 milliS per cm2
  E_Na = E_R - 115
  i_Na = g_Na * m^3 * h * (V - E_Na)
Component sodium_channel_m_gate
  values: m = 0.05
  alpha_m = 0.1 * (V + 25) / (exp((V + 25) / 10) - 1)
  beta_m = 4 * exp(V / 18)
  d(m)/dtime = alpha_m * (1 - m) - beta_m * m
Component sodium_channel_h_gate
  values: h = 0.6
  alpha_h = 0.07 * exp(V / 20)
  beta_h = 1 / (exp((V + 30) / 10) + 1)
  d(h)/dtime = alpha_h * (1 - h) - beta_h * h
Component potassium_channel
  values: g_K = 36 milliS per cm2
  E_K = E_R + 12
  i_K = g_K * n^4 * (V - E_K)
Component potassium_channel_n_gate
  values: n = 0.325
  alpha_n = 0.01 * (V + 10) / (exp((V + 10) / 10) - 1)
  beta_n = 0.125 * exp(V / 80)
  d(n)/dtime = alpha_n * (1 - n) - beta_n * n
Component leakage_current
  values: g_L = 0.3 milliS per cm2
  E_L = E_R - 10.613
  i_L = g_L * (V - E_L)

This is Hodgkin Huxley Squid Axon Model 1952 (CellML model, repository ModelEngineering/ExplorerSB).

Publication: PMID 12991237, PMID 2185861

This particular variant of the CellML model is based on the original model in the 1952 Hodgkin-Huxley published paper. Previous versions of the CellML model description have been modified from the original model to to be consistent with the modern convention of describing cardiac models. This particular model has been tested in both PCEnv and COR. To run the model correctly in COR you need to set the duration of the simulation to 50 ms and, to make the rendering of the results more accurate, the output to 0.1 ms.
In a series of papers published in 1952, A.L. Hodgkin and A.F. Huxley presented the results of a series of experiments in which they investigated the flow of electric current through the surface membrane of the giant nerve fibre of a squid. In the summary paper of the Hodgkin and Huxley model, the authors developed a mathematical description of the behaviour of the membrane based upon these experiments, which accounts for the conduction and excitation of the fibre. The form of this description has been used as the basis for almost all other ionic current models of excitable tissues, including Purkinje fibres and cardiac atrial and ventricular muscle.
The CellML model itself is intended to represent the original model from the published paper. To date, all the other versions of the Hodgkin-Hulxley model have been slightly modified versions of the original published model. In particular the current descriptions were reversed to be consistent with the modern convention proposed by Prof. Denis Noble, now commonly adopted for cardiac muscle model descriptions.
The complete original paper reference is cited below:
A quantitative description of membrane current and its application to conduction and excitation in nerve, A.L. Hodgkin and A.F. Huxley, 1952, The Journal of Physiology, 117, 500-544. PubMed ID: 12991237